Signaling pathways by DJ-1: An updated overview
Modulation of signaling pathways by DJ-1: An updated overview. Margarida Neves, et al. Redox Biol. 2022 May;51:102283. PMC8928136, F4

DJ-1’s mechanisms involved in the modulation of the ASK1 pathway. A) Schematic representation of the proteins, their connections, and the outcomes. (1) DJ-1 prevents the dissociation of the ASK1 inhibitor, thioredoxin 1 (Trx1), from the inactive signalosome, inhibiting activation of the ASK1-induced c-Jun N-terminal kinase (JNK) and p38 apoptotic pathways []. (2) DJ-1 can suppress the translocation of the ASK1 activator death-associated protein 6 (Daxx) to the cytoplasm and prevent the formation of the active ASK1 signalosome [,]. (3) In fact, under oxidative stress conditions, DJ-1 is able to interact directly with Daxx, sequestering the protein in the nucleus and ensuring cell survival []. (4) A study conducted in Drosophila indicated that DJ-1 also suppressed Daxx like protein (DLP) interaction with ASK1, by downregulating the activity of enhancer forkhead box subgroup O (dFOXO) in a PI3K/Akt signaling-dependent manner []. (5) Upon oxidative stimulation, DJ-1 may also interact directly with ASK1 [,,] and suppress p38 and JNK-induced cellular apoptosis, in part by disrupting the homo-oligomerization type of activation of ASK1 [] (Adapted from reference []). B) The influence of DJ-1 mutations and the importance of DJ-1 cysteine residues in the protein’s signaling regulation mechanisms.

Candidate Drosophila melanogaster genes, from OCR of the figure and alias matching: Ask1, Akt, Daxx, dlp, Mkk4
Candidate Homo sapiens genes, from OCR of the figure and alias matching: DAXX, TRAF2, TRAF6
Candidate Mus musculus genes, from OCR of the figure and alias matching: Daxx, Traf2, Traf6
